MNXR174862: ATP phosphohydrolase (disaccharide-importing)

Reaction: H(+) (MNXM1) [side 1] + ADP (MNXM40333) [side 1] + beta-D-glucosaminyl-(1->4)-N-acetyl-D-glucosamine (MNXM8337) [side 1] + phosphate (MNXM9) [side 1] = ATP (MNXM3) [side 1] + beta-D-glucosaminyl-(1->4)-N-acetyl-D-glucosamine (MNXM8337) [side 2] + H2O (WATER) [side 1]
Mass and charge balanced. Transport between compartments.
Compounds:
- H(+) (MNXM1; mnx:PROTON), H, charge 1, SMILES [H+]
- ADP (MNXM40333; chebi:456216), C10H12N5O10P2, charge -3, SMILES NC1=NC=NC2=C1N=CN2[C@@H]1O[C@H](COP(=O)([O-])OP(=O)([O-])[O-])[C@@H](O)[C@H]1O
- beta-D-glucosaminyl-(1->4)-N-acetyl-D-glucosamine (MNXM8337; chebi:145478), C14H27N2O10, charge 1, SMILES CC(=O)N[C@H]1C(O)O[C@H](CO)[C@@H](O[C@@H]2O[C@H](CO)[C@@H](O)[C@H](O)[C@H]2[NH3+])[C@@H]1O
- phosphate (MNXM9; chebi:43474), HO4P, charge -2, SMILES [H]OP(=O)([O-])[O-]
- ATP (MNXM3; chebi:30616), C10H12N5O13P3, charge -4, SMILES NC1=NC=NC2=C1N=CN2[C@@H]1O[C@H](COP(=O)([O-])OP(=O)([O-])OP(=O)([O-])[O-])[C@@H](O)[C@H]1O
- H2O (WATER; mnx:WATER), H2O, charge 0, SMILES [H]O[H]
EC numbers: 3.6.3.18 (Transferred entry: 7.5.2.2)

The same reaction in each source database:
- ModelSEED rxn18543 (ATP phosphohydrolase (disaccharide-importing); 3.6.3.18-RXN.ce.metaexp.CPD-13516_CPD-13516; oligosaccharide-transporting ATPase): H2O [inside] + ATP [inside] + 2-acetamido-4-O-(2-amino-2-deoxy-beta-D-glucopyranosyl)-2-deoxy-D-glucose [outside] = ADP [inside] + Phosphate [inside] + H+ [inside] + 2-acetamido-4-O-(2-amino-2-deoxy-beta-D-glucopyranosyl)-2-deoxy-D-glucose [inside]
